# naphthalene,NADH:oxygen oxidoreductase (1,2-hydroxylating)
KEGG reaction R02968

Equation:
Naphthalene + Oxygen + NADH + H+ <=> cis-1,2-Dihydronaphthalene-1,2-diol + NAD+

Compounds:
- NAD+ (C00003, C21H28N7O14P2)
- NADH (C00004, C21H29N7O14P2)
- Oxygen (C00007, O2)
- H+ (C00080, H)
- Naphthalene (C00829, C10H8)
- cis-1,2-Dihydronaphthalene-1,2-diol (C04314, C10H10O2)

Substrate-product pairs:
- NAD+ / NADH (RC00001)
- Naphthalene / cis-1,2-Dihydronaphthalene-1,2-diol (RC00091)

Pathways:
- Naphthalene degradation (map00626)
- Metabolic pathways (map01100)
- Microbial metabolism in diverse environments (map01120)
- Degradation of aromatic compounds (map01220)

Modules:
- Naphthalene degradation, naphthalene => salicylate (M00534)

Enzymes:
- naphthalene 1,2-dioxygenase (EC 1.14.12.12)

Orthologs:
- naphthalene 1,2-dioxygenase ferredoxin component (nahAb, nagAb, K14578)
- naphthalene 1,2-dioxygenase subunit alpha (nahAc, ndoB, K14579)
- naphthalene 1,2-dioxygenase subunit beta (nahAd, ndoC, K14580)
- naphthalene 1,2-dioxygenase ferredoxin reductase component (nahAa, nagAa, K14581)

Cross-references:
- RHEA: 19176
